# FECH deficiency in heme biosynthesis
KEGG network element N00602, Homo sapiens
Type: Variant

Definition:
Gly -- ALAS1/2 >> ALAD >> HMBS >> UROS >> UROD >> CPOX >> PPOX >> FECH*

Steps:
(1) Gly (Glycine) is processed by ALAS1/2 (ALAS1, ALAS2), then ALAD, then HMBS, then UROS, then UROD, then CPOX, then PPOX.
(2) The mutant FECH* fails to act on the product of PPOX.

Variants:
  2235v1 (FECH*)  FECH deficiency

Metabolites:
  Glycine (C00037)

Genes:
  ALAS1; 5'-aminolevulinate synthase 1 (GeneID 211)
  ALAS2; 5'-aminolevulinate synthase 2 (GeneID 212)
  ALAD; aminolevulinate dehydratase (GeneID 210)
  HMBS; hydroxymethylbilane synthase (GeneID 3145)
  UROS; uroporphyrinogen III synthase (GeneID 7390)
  UROD; uroporphyrinogen decarboxylase (GeneID 7389)
  CPOX; coproporphyrinogen oxidase (GeneID 1371)
  PPOX; protoporphyrinogen oxidase (GeneID 5498)
  FECH; ferrochelatase (GeneID 2235)

Network maps:
  Heme biosynthesis (nt06011)

Pathways:
  Porphyrin and chlorophyll metabolism (hsa00860)

Diseases:
  Porphyria (H01763)
  Erythropoietic porphyria (H00201)

References:
  Sarkany RP et al. Recessive inheritance of erythropoietic protoporphyria with liver failure. Lancet 343:1394-6 (1994) PMID:7910885
